Reaction: 2 Membrane cardiolipin mixture = 2 Cardiolipin (tetraoctadecanoyl, n-C18:0) + 4 Cardiolipin (tetrahexadec-9-enoyl, n-C16:1) + 3 Cardiolipin (tetraoctadec-11-enoyl, n-C18:1) + 76 Cardiolipin (tetrahexadecanoyl, n-C16:0) + 14 Cardiolipin (tetratetradecanoyl, n-C14:0)
Not balanced or not checked.
Compounds:
- Membrane cardiolipin mixture (MNXM147509; biggM:clpn2_ST)
- Cardiolipin (tetraoctadecanoyl, n-C18:0) (MNXM5079; biggM:clpn180), C81H156O17P2, charge -2, SMILES CCCCCCCCCCCCCCCCCC(=O)OCC(COP(=O)([O-])OCC(O)COP(=O)([O-])OCC(COC(=O)CCCCCCCCCCCCCCCCC)OC(=O)CCCCCCCCCCCCCCCCC)OC(=O)CCCCCCCCCCCCCCCCC
- Cardiolipin (tetrahexadec-9-enoyl, n-C16:1) (MNXM736306; biggM:clpn161), C73H132O17P2, charge -2, SMILES CCCCCCC=CCCCCCCCC(=O)OCC(COP(=O)([O-])OCC(O)COP(=O)([O-])OCC(COC(=O)CCCCCCCC=CCCCCCC)OC(=O)CCCCCCCC=CCCCCCC)OC(=O)CCCCCCCC=CCCCCCC
- Cardiolipin (tetraoctadec-11-enoyl, n-C18:1) (MNXM736311; biggM:clpn181), C81H148O17P2, charge -2, SMILES CCCCCCC=CCCCCCCCCCC(=O)OCC(COP(=O)([O-])OCC(O)COP(=O)([O-])OCC(COC(=O)CCCCCCCCCC=CCCCCCC)OC(=O)CCCCCCCCCC=CCCCCCC)OC(=O)CCCCCCCCCC=CCCCCCC
- Cardiolipin (tetrahexadecanoyl, n-C16:0) (MNXM736425; biggM:clpn160), C73H140O17P2, charge -2, SMILES CCCCCCCCCCCCCCCC(=O)OCC(COP(=O)([O-])OCC(O)COP(=O)([O-])OCC(COC(=O)CCCCCCCCCCCCCCC)OC(=O)CCCCCCCCCCCCCCC)OC(=O)CCCCCCCCCCCCCCC
- Cardiolipin (tetratetradecanoyl, n-C14:0) (MNXM740794; biggM:clpn140), C65H124O17P2, charge -2, SMILES CCCCCCCCCCCCCC(=O)OCC(COP(=O)([O-])OCC(O)COP(=O)([O-])OCC(COC(=O)CCCCCCCCCCCCC)OC(=O)CCCCCCCCCCCCC)OC(=O)CCCCCCCCCCCCC

The same reaction in each source database:
- BiGG: 2 Membrane cardiolipin mixture = 14 Cardiolipin (tetratetradecanoyl, n-C14:0) + 76 Cardiolipin (tetrahexadecanoyl, n-C16:0) + 4 Cardiolipin (tetrahexadec-9-enoyl, n-C16:1) + 2 Cardiolipin (tetraoctadecanoyl, n-C18:0) + 3 Cardiolipin (tetraoctadec-11-enoyl, n-C18:1)

Names: Membrane cardiolipin composition based on http://www.biomedcentral.com/1752-0509/3/38

Source identifiers: BiGG clpn2_ST
MetaNetX MNXR105286
